Organism: Homo sapiens

Regulation collected from pathway and interaction resources:
1. AR (Androgen receptor) regulates transcription of [this gene product] [HTRIdb; PMID 20610535]
2. FOXP3 (Forkhead box protein P3) regulates transcription of [this gene product] [HTRIdb; PMID 20554955]

Intercellular roles and location: transmembrane

Target: GDPD4
Identifier: Q6W3E5
Protein name: Glycerophosphodiester phosphodiesterase 6